# CDC7 (cell division cycle 7)

Organism: Homo sapiens
Source: PhosphoSitePlus regulatory sites

Modified sites with a known effect (3):
- T376 phosphorylation: QVAPRAGtPGFRAPE | domain Pkinase | function: protein degradation; ubiquitination; enzymatic activity, induced | PMID 10846177; 27611229
- T472 phosphorylation: LRGMDSStPKLTSDI | domain Pkinase | function: protein degradation; ubiquitination | PMID 27611229
- T503 phosphorylation: KASCLVQtPPGQYSG | function: protein degradation; ubiquitination | PMID 27611229

Protein type: EC 2.7.11.1; KINASE; Kinase, protein; Protein kinase, Other; Protein kinase, Ser/Thr (non-receptor)
UniProt: O00311
